Drug: Mesna (JAN/USP/INN)
KEGG drug D01459
Also called: Mesnex (TN); Uromitexan (TN)

[Properties]
* Formula: C2H5O3S2. Na
* Exact mass: 163.9578
* Mol weight: 164.18

[Efficacy]
* Antidote

[Interactions]
* Drug interaction

[Classification]
* Anatomical Therapeutic Chemical (ATC) classification > R RESPIRATORY SYSTEM > R05 COUGH AND COLD PREPARATIONS > R05C EXPECTORANTS, EXCL. COMBINATIONS WITH COUGH SUPPRESSANTS > R05CB Mucolytics > R05CB05 Mesna
* Anatomical Therapeutic Chemical (ATC) classification > V VARIOUS > V03 ALL OTHER THERAPEUTIC PRODUCTS > V03A ALL OTHER THERAPEUTIC PRODUCTS > V03AF Detoxifying agents for antineoplastic treatment > V03AF01 Mesna
* USP drug classification > Antineoplastics > Antineoplastic Adjuncts/Mitigators > Mesna
* Therapeutic category of drugs in Japan > 3  Agents affecting metabolism > 39  Other agents affecting metabolism > 392  Antidotes > 3929  Others

[Comment]
* Therapeutic category: 3929
* ATC code: R05CB05 V03AF01
* Product: D01459<JP/US>

[Cross-references]
* CAS: 19767-45-4
* PubChem: 7848522
* ChEBI: 31824
* LigandBox: D01459
* NIKKAJI: J10.961D
